MNXR163038: TRNA preQ134 S-adenosylmethionine ribosyltransferase-isomerase

Reaction: 7-aminomethyl-7-deazaguanosine34 in tRNA + S-adenosyl-L-methionine = Epoxyqueuosine34 in tRNA + acetamide + L-methionine
Not balanced or not checked.
Compounds:
- 7-aminomethyl-7-deazaguanosine34 in tRNA (MNXM1092009; biggM:7am7dgtrna)
- S-adenosyl-L-methionine (MNXM1363767; chebi:59789), C15H23N6O5S, charge 1, SMILES C[S+](CC[C@H]([NH3+])C(=O)[O-])C[C@H]1O[C@@H](N2C=NC3=C2N=CN=C3N)[C@H](O)[C@@H]1O
- Epoxyqueuosine34 in tRNA (MNXM1092955; biggM:epquetrna)
- acetamide (MNXM4428; chebi:27856), C2H5NO, charge 0, SMILES CC(N)=O
- L-methionine (MNXM738804; chebi:57844), C5H11NO2S, charge 0, SMILES CSCC[C@H]([NH3+])C(=O)[O-]

The same reaction in each source database:
- BiGG TRNARI (TRNA preQ134 S-adenosylmethionine ribosyltransferase-isomerase): H+ + L-Methionine + Acetamide + Epoxyqueuosine34 in tRNA = S-Adenosyl-L-methionine + 7-aminomethyl-7-deazaguanosine34 in tRNA
